L-tryptophan biosynthesis in Desulforamulus reducens (strain ATCC BAA-1160 / DSM 100696 / MI-1) (Desulfotomaculum reducens)

Class: Amino-acid biosynthesis

Sub-pathway: L-tryptophan from chorismate
Step 2 of 5: Anthranilate phosphoribosyltransferase, gene trpD (Dred_0250), UniProt A4J146, EC 2.4.2.18
  N-(5-phospho-beta-D-ribosyl)anthranilate + diphosphate = 5-phospho-alpha-D-ribose 1-diphosphate + anthranilate [RHEA:11768]
  Cofactors: Mg(2+)
  Function: Catalyzes the transfer of the phosphoribosyl group of 5-phosphorylribose-1-pyrophosphate (PRPP) to anthranilate to yield N-(5'-phosphoribosyl)-anthranilate (PRA).
  Evidence for the pathway: by sequence model
Step 3 of 5: N-(5'-phosphoribosyl)anthranilate isomerase, gene trpF (Dred_0252), UniProt A4J148, EC 5.3.1.24
  N-(5-phospho-beta-D-ribosyl)anthranilate = 1-(2-carboxyphenylamino)-1-deoxy-D-ribulose 5-phosphate [RHEA:21540]
  Evidence for the pathway: by sequence model
Step 4 of 5: Indole-3-glycerol phosphate synthase, gene trpC (Dred_0251), UniProt A4J147, EC 4.1.1.48
  1-(2-carboxyphenylamino)-1-deoxy-D-ribulose 5-phosphate + H(+) = (1S,2R)-1-C-(indol-3-yl)glycerol 3-phosphate + CO2 + H2O [RHEA:23476]
  Evidence for the pathway: by sequence model
